Organism: Mus musculus
Source: TRRUST v2
Content: regulatory links found by sentence-based text mining and checked by hand

Targets, direction not stated (1):
- Mmp3 (matrix metallopeptidase 3): PMID 10995766

Transcription factor: Tcf20 (transcription factor 20)
